Pathway figure: Emerging Role of Rho Guanine Nucleotide Exchange Factors in Cardiovascular Disorders: Insights Into Atherosclerosis: A Mini Review
Paper: The Emerging Role of Rho Guanine Nucleotide Exchange Factors in Cardiovascular Disorders: Insights Into Atherosclerosis: A Mini Review. Mengqi Li, et al. Front Cardiovasc Med. 2021;8:782098. PMC8761945, F3
Candidate Homo sapiens genes, from OCR of the figure and alias matching: RHO, ARHGEF1, ARHGEF7, DOCK4, MCF2L, ARHGEF10, KALRN, DOCK7, CDC42
Candidate Mus musculus genes, from OCR of the figure and alias matching: Rho, Arhgef1, Arhgef7, Dock4, Mcf2l, Arhgef10, Kalrn, Dock7, Rhoa, Rhob, Rhoc, Cdc42, Rhog

Caption: Mechanism of Rho GEF regulation of atherosclerosis. Rho GEF proteins may be involved in the occurrence and progression of atherosclerosis, and the composition of atherosclerotic arteries including the endothelium, smooth muscle, and macrophages. The Rho GEF/Rho GTPase/ROCK signaling pathway plays an important role in the development of atherosclerotic disease. Rho GEFs, as activators and the most direct upstream molecules of Rho proteins, are expressed in cardiovascular cells and are suitable candidate targets for the drug therapy of atherosclerotic disorders.
